Glycerophospholipid metabolism in Aeropyrum pernix (strain ATCC 700893 / DSM 11879 / JCM 9820 / NBRC 100138 / K1)

Class: Membrane lipid metabolism

Member: Geranylgeranylglyceryl phosphate synthase, gene APE_0621.1, UniProt Q9YEF5, EC 2.5.1.41
  sn-glycerol 1-phosphate + (2E,6E,10E)-geranylgeranyl diphosphate = sn-3-O-(geranylgeranyl)glycerol 1-phosphate + diphosphate [RHEA:23404] PMID:24684232
  Cofactors: Mg(2+)
  Location: Cytoplasm
  Evidence for the pathway: by sequence model
Member: CDP-archaeol synthase, gene carS (APE_0433), UniProt Q9YF05, EC 2.7.7.67
  2,3-bis-O-(geranylgeranyl)-sn-glycerol 1-phosphate + CTP + H(+) = CDP-2,3-bis-O-(geranylgeranyl)-sn-glycerol + diphosphate [RHEA:25690]
  Cofactors: Mg(2+)
  Location: Cell membrane; Multi-pass membrane protein
  Evidence for the pathway: by sequence model
Member: Glycerol-1-phosphate dehydrogenase [NAD(P)+], gene egsA (APE_0519.1), UniProt Q9YER2, EC 1.1.1.261
  sn-glycerol 1-phosphate + NAD(+) = dihydroxyacetone phosphate + NADH + H(+) [RHEA:21412] PMID:11846799
  sn-glycerol 1-phosphate + NADP(+) = dihydroxyacetone phosphate + NADPH + H(+) [RHEA:21416] PMID:11846799
  Cofactors: Zn(2+)
  Regulation: Totally inhibited by EDTA in vitro.
  Location: Cytoplasm
